Reaction: 3-Hydroxyhexadeca-4,6,8,10,12,14-hexaenoyl-[acp] <=> 1,3,5,7,9,11,13-Pentadecaheptaene + CO2 + Acyl-carrier protein
KEGG reaction R11436

Equation:
3-Hydroxyhexadeca-4,6,8,10,12,14-hexaenoyl-[acp] <=> 1,3,5,7,9,11,13-Pentadecaheptaene + CO2 + Acyl-carrier protein

Compounds:
- CO2 (C00011, CO2)
- Acyl-carrier protein (C00229, HSR)
- 3-Hydroxyhexadeca-4,6,8,10,12,14-hexaenoyl-[acp] (C21357, C16H19O2SR)
- 1,3,5,7,9,11,13-Pentadecaheptaene (C21358, C15H18)

Substrate-product pairs:
- Acyl-carrier protein / 3-Hydroxyhexadeca-4,6,8,10,12,14-hexaenoyl-[acp] (RC00039)
- 3-Hydroxyhexadeca-4,6,8,10,12,14-hexaenoyl-[acp] / 1,3,5,7,9,11,13-Pentadecaheptaene (RC03437)

Pathways:
- Biosynthesis of enediyne antibiotics (map01059)
- Biosynthesis of secondary metabolites (map01110)

Orthologs:
- enediyne core biosynthesis thioesterase (sgcE10, mdpE10, K15315)
